UNC93B1 deficiency - HSE

Organism: Homo sapiens
Source: Reactome R-HSA-5602415

UNC93B1 is an endoplasmic reticulum protein with 12 membrane-spanning domains. Signaling cascades of nucleotide-sensing endosomal toll like receptors (TLR3 and TLR7-9) depends on functional UNC93B1, which is thought to deliver these TLRs from the ER to the endosome where they recognize specific pathogenic patterns and initiate host immune responses.
UNC93B deficiency has been implicated in the increased susceptibility to herpes simplex virus type 1 (HSV1) encephalitis (HSE), a rare complication during HSV-1 infection of the central nervous system (CNS) (Casrouge A et al. 2006). Patients-derived UNC96B1-deficient fibroblasts showed an impaired production of IFN-beta and -gamma following stimulation with TLR3 agonist poly(I:C) (Casrouge A et al. 2006). These cells were also more susceptible to HSV1 infection, showing rapid viral replication together with high mortality rates. Furthermore, pluripotent stem cells (iPSC) derived from HSE patient dermal fibroblasts were differentiated into populations of neural stem cells (NSC), neurons, astrocytes and oligodendrocytes (Lafaille FG et al. 2012). The impaired induction of IFN beta and gamma was observed in all tested CNS cells upon stimulation with poly(I:C). However, HSV1 infection selectively affected type I and III IFN production in UNC93B1-deficient neurons and oligodendrocytes (Lafaille FG et al. 2012). Thus, impaired TLR3-mediated UNC93B-dependent type I and III IFN production in respose to HSV1 infection in CNS, in neurons and oligodendrocytes in particular, may underline the pathogenesis of HSE in patients with UNC93B1 deficiency (Casrouge A et al. 2006; Lafaille FG et al. 2012).
Defective UNC93B1 also impairs the TLR7, TLR8 and TLR9 signaling pathways. Peripheral blood mononuclear cells (PBMCs) from UNC93B-deficient patients did not respond to the stimulation of TLR7, TLR8, or TLR9, in terms of the production of type I and III interferons, and other cytokines tested (Casrouge A et al. 2006). Moreover, no inducible CD62L shedding on granulocytes was detected after stimulation of whole blood cells derived from UNC93B-deficients patients with R-848 (agonist of TLR7 and TLR8) (von Bernuth H. et al. 2008). However, no clinical condition has been so far associated with impaired TLR7, TLR8, TLR9 due to UNC93B1 deficiency so this defect is not annotated here.
Evidence (PubMed): 23103873, 16973841, 17142536

Part of: Defects in Toll-like Receptor Cascades

Steps:

Step 1. Defective UNC93B1 does not bind TLR3
Failed reaction: it does not take place, and no products form. Normal inputs: TLR3 + UNC93B1 variants
Compartment: endoplasmic reticulum membrane
The 1034del4 and 781G>A mutations in the coding region of UNC93B1 gene both result in a premature termination codon, leading to a complete loss of UNC93B1 expression and function due to nonsense-mediated mRNA decay (Casrouge A et al. 2006). Under normal conditions UNC96B functions as a chaperone delivering nucleotide-sensing toll-like receptors TLR3, TLR7-9 from the endoplasmic reticulum to the endosome (Kim YM et al. 2008). Autosomal recessive UNC93B1 deficiency in patients may contribute to pathogenesis of herpes simplex virus type 1 (HSV1) encephalitis (HSE) due to impaired production of IFN-alpha, beta and gamma in cells of central nervous system(CNS) via TLR3-mediated immune response to HSV1 (Casrouge A et al. 2006; Lafaille FG et al. 2012).
Where:
  UNC93B1 variants = any of UNC93B1 L230Afs*188, UNC93B1 P345Pfs*103
  UNC93B1 L230Afs*188: with Replacement of residues 230 to 416 by APTATGSSAASTRRFCGRSRGAETSLWWRACSWQWPSWPCCWCWVCAEPLTGPRRRSICAAWAGATSSSCPSSTCVTTACATSCLSLSTAASRCSLPALVSPWAMACARWGWSGWLTSSWLTAWAPQPPHSWACWACGCHARCPWWPEQGCTCCSPSSSFSGPLCLGSCNTAGSSMWQLPFGVWAVP
  UNC93B1 P345Pfs*103: with Replacement of residues 345 to 446 by PLSTAASRCSLPALVSPWAMACARWGWSGWLTSSWLTAWAPQPPHSWACWACGCHARCPWWPEQGCTCCSPSSSFSGPLCLGSCNTAGSSMWQLPFGVWAVP
Evidence (PubMed): 23103873, 16973841, 18305481

Members (2): TLR3, UNC93B1